Regulated entity: PTOV1
Type: protein
Organism: Homo sapiens
Identifier: Q86YD1
Protein name: Prostate tumor-overexpressed gene 1 protein

Curated causal relations that act on it:
- SGK3 (Serine/threonine-protein kinase Sgk3) destabilizes PTOV1 by phosphorylation at Ser36 (VRAVRSRsWPASPRG).
  Evidence (PMID 34654719; Homo sapiens): In this study, we find that the understudied serum and glucocorticoid-induced kinase-2 (SGK2) phosphorylates PTOV1 at S36.
- HUWE1 (E3 ubiquitin-protein ligase HUWE1) down-regulates the quantity of PTOV1 by ubiquitination.
  Evidence (PMID 34654719; Homo sapiens): Our data suggest that HUWE1 can ubiquitinate PTOV1 in vitro and depletion of HUWE1 in cells increases the stability of PTOV1 S36A protein in the nucleus. Our data suggest that depletion of HUWE1 elevates PTOV1 protein levels, which, in turn, promote the expression of cJun, a pro-growth translational target of PTOV1 (18)  In our model, we propose that HUWE1 mediates the degradation of PTOV1 in the nucleus.